microRNA: hsa-miR-4723-3p
Species: Homo sapiens
Database: miRTarBase
Content: experimentally tested microRNA to target interactions; genes are those of the organism named

Weak evidence from HITS-CLIP, PMID 19536157 (50):
- EDN2 (endothelin 2)
- OPA3 (outer mitochondrial membrane lipid metabolism regulator OPA3)
- RHOA (ras homolog family member A)
- ATP2B1 (ATPase plasma membrane Ca2+ transporting 1)
- LDLRAD4 (low density lipoprotein receptor class A domain containing 4)
- CARHSP1 (calcium regulated heat stable protein 1)
- ZNF470 (zinc finger protein 470)
- PPP6R1 (protein phosphatase 6 regulatory subunit 1)
- CCBE1 (collagen and calcium binding EGF domains 1)
- GYS1 (glycogen synthase 1)
- ASIC4 (acid sensing ion channel subunit family member 4)
- PKDREJ (polycystin family receptor for egg jelly)
- GALNT10 (polypeptide N-acetylgalactosaminyltransferase 10)
- ANKMY1 (ankyrin repeat and MYND domain containing 1)
- POU6F1 (POU class 6 homeobox 1)
- ZBTB39 (zinc finger and BTB domain containing 39)
- DPYSL5 (dihydropyrimidinase like 5)
- GMPR (guanosine monophosphate reductase)
- NOAZFP (nucleolar atypical zinc finger)
- CRAMP1 (cramped chromatin regulator 1)
- BKGD (beta-keto-L-gulonate decarboxylase)
- BACE2 (beta-secretase 2)
- EXO5 (exonuclease 5)
- CDH8 (cadherin 8)
- GGA1 (golgi associated, gamma adaptin ear containing, ARF binding protein 1)
- KCNC3 (potassium voltage-gated channel subfamily C member 3)
- ZNF391 (zinc finger protein 391)
- TTLL11 (tubulin tyrosine ligase like 11)
- IFNAR2 (interferon alpha and beta receptor subunit 2)
- MACC1 (MET transcriptional regulator MACC1)
- STK40 (serine/threonine kinase 40)
- EMCN (endomucin)
- SETD1A (SET domain containing 1A, histone lysine methyltransferase)
- ACADL (acyl-CoA dehydrogenase long chain)
- TYW3 (tRNA-yW synthesizing protein 3 homolog)
- ZSWIM9 (zinc finger SWIM-type containing 9)
- TMEM178B (transmembrane protein 178B)
- ZSCAN16 (zinc finger and SCAN domain containing 16)
- MAPK1 (mitogen-activated protein kinase 1)
- PSG4 (pregnancy specific beta-1-glycoprotein 4)
- AMOTL2 (angiomotin like 2)
- B4GALNT3 (beta-1,4-N-acetyl-galactosaminyltransferase 3)
- MTPN (myotrophin)
- GRIN2A (glutamate ionotropic receptor NMDA type subunit 2A)
- CMKLR1 (chemerin chemokine-like receptor 1)
- NAT14 (N-acetyltransferase 14 (putative))
- LHX5 (LIM homeobox 5)
- SLC16A5 (solute carrier family 16 member 5)
- TMPRSS5 (transmembrane serine protease 5)
- CRTC1 (CREB regulated transcription coactivator 1)

Weak evidence from HITS-CLIP, PMID 21572407 (1):
- VCAM1 (vascular cell adhesion molecule 1)

Weak evidence from HITS-CLIP, PMID 23313552 (7):
GTF3C4, HNRNPA1, HNRNPA1L2, RREB1, SPRING1, TFRC, ZNF185

Weak evidence from HITS-CLIP, PMID 23824327 (138):
PHAX UBXN2A SMARCE1 DIAPH1 TMCO1 FOXL1 THBS2 CMBL MYOCD SKI ASAH2B PAK3 PLCXD3 SMG7 BARHL2 ACSBG1 RAB13 PLSCR1 WNT4 POU3F1 IGLON5 KLHL21 TMEM170A TMCC2 C8orf33
MYPN TDRD6 OXSR1 ONECUT3 PSMB5 GDAP1L1 ZNF281 IFT38 RRM2 DENR FCRL4 POLR3D SLCO5A1 SHISA6 KCNN3 NFAM1 TMEM239 CFAP97D1 EFTUD2 TMEM45B CATSPER4 PAIP2B CHCHD3 TXLNB TRIM66
ETV3 CALHM5 KRT32 EPPIN-WFDC6 QPRT DNAH10OS CDC42EP4 BNC2 PRLR SEL1L3 CEP104 NDUFB5 ABCC12 FBXO9 MTFR1L RAB8A NUDT5 MAP3K9 FRMD6 RALY PANK1 CREBBP PKHD1L1 CAMK2N1 ABI2
MTCL3 DPY19L1 CCDC174 PTGDR2 FAM110A ADCY6 CCR5 TRAPPC2L NDNF OR6A2 VPS13D AIFM2 GOSR2 SLC27A4 GPR37L1 TGFBR3 STC1 ACTN2 DEPP1 SHOX DTHD1 PANK3 SLC4A1 TMEM233 GRID1
TIMM10 TBL2 ATP9A PTPN14 SYNRG HIVEP3 EPPIN PLXNA3 CYBB SDHAF2 SORCS2 SERPINA3 CCDC93 KANSL1 URGCP-MRPS24 XKR4 ZNF286A KIAA0408 ZNF518B EHD4 A4GALT UHMK1 PCP4L1 ADAM19 PITPNM3
MTSS1 ZCCHC2 CPXM2 FOXE1 TMEM151B DHTKD1 PHF21B ZNF516 ZNF85 ITGA1 NLRP9 RAB17 ITK

Weak evidence from HITS-CLIP, PMID 24906430 (2):
- ASAH2 (N-acylsphingosine amidohydrolase 2)
- LINS1 (lines homolog 1)

Weak evidence from HITS-CLIP, PMID 28735896 (1):
ERC1

Weak evidence from PAR-CLIP, PMID 20371350 (1):
EFHC1

Weak evidence from PAR-CLIP, PMID 22012620 (4):
- AHSA2P (activator of HSP90 ATPase homolog 2, pseudogene)
- PDZD8 (PDZ domain containing 8)
- PEX5L (peroxisomal biogenesis factor 5 like)
- RUNX1 (RUNX family transcription factor 1)

Weak evidence from PAR-CLIP, PMID 23446348 (1):
ARHGDIA

Weak evidence from PAR-CLIP, PMID 23592263 (4):
- NACC1 (nucleus accumbens associated 1)
- ADRB1 (adrenoceptor beta 1)
- SETD1B (SET domain containing 1B, histone lysine methyltransferase)
- NAA50 (N-alpha-acetyltransferase 50, NatE catalytic subunit)

Weak evidence from PAR-CLIP, PMID 24398324 (1):
- VAV3 (vav guanine nucleotide exchange factor 3)

Weak evidence from PAR-CLIP, PMID 26701625 (2):
- HDGF (heparin binding growth factor)
- HLA-C (major histocompatibility complex, class I, C)
